dimethylsulfoniopropanoate biosynthesis II (Spartina)

Source: MetaCyc pathway diagram

Identifier: PWY-6055

Processes:
1. met + SAM => S-methyl-L-methionine + SAH
   catalysed by: methionine S-methyltransferase / selenomethionine Se-methyltransferase; methionine S-methyltransferase
2. S-methyl-L-methionine + H+ => dimethylsulfoniopropanoate-amine + CO2
   catalysed by: S-methyl-L-methionine decarboxylase (needs or is activated by PLP) (inhibited by arg, met, glu, L-ornithine, SAM)
3. H2O + O2 + dimethylsulfoniopropanoate-amine => ammonium + 3-dimethylsulfoniopropionaldehyde + hydrogen peroxide
   catalysed by: DMSP-amine oxidase (inhibited by propane-1,3-diamine, putrescine, cadaverine)
4. H2O + 3-dimethylsulfoniopropionaldehyde + NAD+ => NADH + 2 H+ + DMSP
   catalysed by: dimethylsulfoniopropionate dehydrogenase [chloroplast stroma] (inhibited by 4-aminobutanal [chloroplast stroma], 3-dimethylsulfoniopropionaldehyde [chloroplast stroma], 1-propanal [chloroplast stroma])
